Caption: The functional role of lncRNAs in regulating cancer signaling can be classified as following. Merge – The lncRNA conjoins the kinases of neighboring pathways, allowing the pathways to work in parallel to mediate a common cellular effect. Thus, the ligand of either receptor is able to activate the effector, accelerating the consequent cellular response. Switch – The lncRNA couples one receptor to multiple kinases, creating a junction in the pathway. When the appropriate ligand binds to the receptor, the linked kinases are each able to activate their respective effectors in response to that one signal protein. Reroute – In response to the cellular environment and specific ligand, the lncRNA will form a bridge between the kinase and one of many possible effectors. In this scenario, one receptor and its associated kinase are able to achieve an array of cellular effects in accordance to the cellular context. Yield – In the situation of antagonistic pathways, the lncRNA is able to mediate interaction between two kinases so that only one pathway is activated at a given time. Effectively, activation of a pathway is blocked when the other is already activated. Shortcut – In the presence of the lncRNA, the conventional kinase cascade is bypassed in favor of a shortcut that enables a more direct route to activating the downstream effector. Consequently, the lncRNA allows for more rapid induction of the desired cellular response. Detour – In instances where the conventional pathway is disrupted or blocked, lncRNAs can facilitate the formation of an alternative pathway by way of recruiting substitute pathway components or mediators. In response to poisons or inhibitors, a cellular effect may still be achieved by the more circuitous route enabled by the lncRNA.
Paper: Long Noncoding RNA in Cancer: Wiring Signaling Circuitry. Chunru Lin, et al. Trends Cell Biol. ;28(4):287-301. PMC5869122, F3
Pathway figure: Long Noncoding RNA in Cancer: Wiring Signaling Circuitry
